Lipoprotein biosynthesis (diacylglyceryl transfer) in Anaplasma marginale (strain Florida)

Class: Protein modification

Member: Phosphatidylglycerol--prolipoprotein diacylglyceryl transferase, gene lgt (AMF_930), UniProt B9KH48, EC 2.5.1.145
  L-cysteinyl-[prolipoprotein] + a 1,2-diacyl-sn-glycero-3-phospho-(1'-sn-glycerol) = an S-1,2-diacyl-sn-glyceryl-L-cysteinyl-[prolipoprotein] + sn-glycerol 1-phosphate + H(+) [RHEA:56712]
  Location: Cell inner membrane; Multi-pass membrane protein
  Evidence for the pathway: by sequence model
